SCO6279, Aminotransferase (MITE MITE0000338; uniprot Q93S10, genpept CAC37880.1)

Organism: Streptomyces coelicolor A3(2)
Cluster: coelimycin P1 (MIBiG BGC0000038)

Reaction 1: amination. Putatively responsible for amination reaction from compound 3 to compound 4 in the biosynthesis of coelimycin P1 (Scheme 1)
  C/C=C/C=C/C=C/[C@@H](O)/C=C\CC=O => CC=CC=CC=C[C@@H](O)C=CCCN [intermediate]
  reaction SMARTS: [#8]=[#6:2]-[#6:3]-[#6:4]=[#6:5]-[#6@@:7](-[#6:8]=[#6:9]-[#6:10]=[#6:11]-[#6:12]=[#6:13]-[#6:14])\[#8:6]>>[#7]-[#6:2]-[#6:3]-[#6:4]=[#6:5]-[#6@@:7](-[#6:8]=[#6:9]-[#6:10]=[#6:11]-[#6:12]=[#6:13]-[#6:14])\[#8:6]
  evidence: Inference from genomic data and chemical structure; doi:10.1039/C2SC20410J

References: doi:10.1039/C2SC20410J